Text mining of the figure suggests these Homo sapiens genes: TSC2, SLC38A8, RHEB, MTOR

Caption: FMDV infection significantly promoted the level of aspartate in vitro and in vivo. Cellular aspartate plays an important role in FMDV replication. Detailed analysis showed that FMDV enhanced aspartate by SLC38A8 transporter. EV71 and SVV infection also promoted aspartate by SLC38A8. On one hand, FMDV infection activated Rheb via PI3K/AKT/TSC2 pathways. On the other hand, the upregulation of amino acids enhanced the interaction between mTOR and Rheb to activate the mTOR/p70S6K1 signaling axis to promote viral replication. The mTORC1 signaling pathway was responsible for FMDV-induced SLC38A8 protein expression.
Paper: Picornavirus infection enhances aspartate by the SLC38A8 transporter to promote viral replication. Huisheng Liu, et al. PLoS Pathog. 2023 Feb;19(2):e1011126. PMC9931120, F11
Pathway figure: The working model of how FMDV infection regulates host amino acid metabolism
